Reaction: Acetyl-CoA + (E)-Glutaconate <-> Acetate + Glutaconyl-1-CoA (SABIO-RK)

Acidaminococcus fermentans: glutaconate CoA-transferase (EC 2.8.3.12), gctA (Q59111), gctB (Q59112). Source: Substrate stereochemistry of the biotin-dependent sodium pump glutaconyl-CoA decarboxylase from Acidaminococcus fermentans (PMID 2422028).
  - Acetyl-CoA + (E)-Glutaconate => Glutaconyl-1-CoA + Acetate; rate law Michaelis-Menten; pH 6.5, 37 °C; concentration((E)-Glutaconate) 0.0022 M, Vmax 4.167e-05 mol s^-1 g^-1, Km(Acetyl-CoA) 1.1e-06 M
  - Acetyl-CoA + (E)-Glutaconate => Acetate + Glutaconyl-1-CoA; rate law Michaelis-Menten; pH 6.5, 37 °C; Vmax 4.167e-05 mol s^-1 g^-1, concentration((E)-Glutaconate) 0 to 0.0022 M, Km((E)-Glutaconate) 0.0002 M
Acidaminococcus fermentans: glutaconate CoA-transferase (EC 2.8.3.12), gctA (Q59111), gctB (Q59112), gctA (Q59111). Source: Glutaconate CoA-transferase from Acidaminococcus fermentans (PMID 6945182).
  - Acetyl-CoA + (E)-Glutaconate => Glutaconyl-1-CoA + Acetate; rate law Ping Pong Bi Bi; pH 7, 25 °C; concentration(unknown compound) 1.667e-05 katal l^-1, concentration((E)-Glutaconate) 0.000125 to 0.001 M, concentration(Acetyl-CoA) 4.8e-05 to 0.00019 M, Km((E)-Glutaconate) 0.0002 M, Km(Acetyl-CoA) 0.00017 M
  - Acetate + Glutaconyl-1-CoA => (E)-Glutaconate + Acetyl-CoA; pH 7, 25 °C; Km(Acetate) 0.026 M, concentration(Glutaconyl-1-CoA) 0.0001 M